Organism: Shewanella baltica (strain OS185)

Member: tRNA (guanine-N(7)-)-methyltransferase, gene trmB (Shew185_3052), UniProt A6WQU4, EC 2.1.1.33
  guanosine(46) in tRNA + S-adenosyl-L-methionine = N(7)-methylguanosine(46) in tRNA + S-adenosyl-L-homocysteine [RHEA:42708]
  Function: Catalyzes the formation of N(7)-methylguanine at position 46 (m7G46) in tRNA.
  Evidence for the pathway: by sequence model

Pathway: N(7)-methylguanine-tRNA biosynthesis (trna modification) in Shewanella baltica (strain OS185).
